PLK1: innate immunity interactions
Curated in InnateDB. Organism: Homo sapiens.

APP physically associates with PLK1 (physical association). protein array, PMID 21832049
OFD1 physically associates with PLK1 (physical association). coimmunoprecipitation, epithelial cell, embryonic kidney cell line, PMID 21988832
PHC2 physically associates with PLK1 (physical association). coimmunoprecipitation, epithelial cell, embryonic kidney cell line, PMID 21988832
PIN1 physically associates with PLK1 (physical association). pull down, epithelial cell, cervical cancer cell line, PMID 10037602
PLK1 physically associates with TANK (physical association). coimmunoprecipitation, epithelial cell, embryonic kidney cell line, PMID 21988832